One subsystem of Haiman2020 Functional enzyme states in the E.coli glycolytic proteome metabolic model (BioModels MODEL2012150003), a genome-scale metabolic model of Escherichia coli: 3 reactions and 1 gene.

1. PGMd1
   E_PGMd + D-Glycerate-3-phosphate ⇌ E_PGMd_c_3pg  (cytosol)
   Genes: b3612

2. PGMd3
   E_PGMd_c_3pg ⇌ E_PGMd_c_2pg  (cytosol)
   Genes: b3612

3. PGMd2
   E_PGMd_c_2pg ⇌ D-Glycerate-2-phosphate + E_PGMd  (cytosol)
   Genes: b3612

Subsystem: PGMd enzyme module reactions